Relations of Homo sapiens VMP1 in Comparative Toxicogenomics Database, through Pathway Commons
Pathway Commons computed the links between genes from records about chemicals. Many just mean that two genes share a chemical or a treatment in the cited papers.

VMP1 changes the state of CASP3 [PMID 30985881]; PARP1 [PMID 30985881].
VMP1 has its expression controlled by EGF [PMID 24758408]; NOG [PMID 27188386]; PPARA [PMID 19710929]; TGFB1 [PMID 30165855].
VMP1 is affected by 17beta-estradiol [PMID 24758408, 30165855]; 17beta-hydroxy-5alpha-androstan-3-one [PMID 23052036]; 2,3,7,8-tetrachlorodibenzodioxine [PMID 16054898, 21570461, 22298810, 26238291, 34747641]; 2-(2-amino-3-methoxyphenyl)chromen-4-one [PMID 25969534]; CGP 52608 [PMID 28238834]; DDT [PMID 25014179]; Lactic Acid [PMID 30851411]; PP2 [PMID 25969534]; Resveratrol [PMID 23557933]; actinomycin D [PMID 23052036, 25969534]; aflatoxin B1 [PMID 21641981, 27153756, 30157460]; aristolochic acid A [PMID 33212167]; benzo[a]pyrene [PMID 16269432, 17690111, 21871943, 26238291, 34015484]; benzo[a]pyrene diol epoxide I [PMID 20018196]; benzo[b]fluoranthene [PMID 16269432, 17690111]; bisphenol A [PMID 21786754, 30816183, 30903817, 36232920]; cadmium atom [PMID 30985881]; copper(II) sulfate [PMID 19549813]; cyclosporin A [PMID 25562108]; dehydroepiandrosterone [PMID 25969534]; dibenz[a,h]anthracene [PMID 16269432]; dicrotophos [PMID 28302478]; dieldrin [PMID 31068361]; dorsomorphin [PMID 27188386]; doxorubicin [PMID 29803840].
VMP1 is affected by fenbuconazole [PMID 15942997]; fenhexamid [PMID 23052036]; fludioxonil [PMID 23052036]; fluoranthene [PMID 16269432]; formaldehyde [PMID 27664576]; geldanamycin [PMID 26705709]; gemcitabine [PMID 20299819]; indometacin [PMID 16984733]; isotretinoin [PMID 20436886]; ivermectin [PMID 32959892]; leflunomide [PMID 24136188, 28988120]; methylarsonous acid [PMID 23487506]; methylmercury chloride [PMID 28001369]; methylparaben [PMID 31745603]; nickel atom [PMID 24768652, 25583101]; nickel dichloride [PMID 26378417]; paracetamol [PMID 21420995]; pirinixic acid [PMID 19710929]; sodium dodecyl sulfate [PMID 31734321]; sulindac sulfide [PMID 12734198]; trichostatin A [PMID 26705709, 28542535]; valproic acid [PMID 25979313, 26272509, 27188386, 28001369, 29154799].
VMP1 is in a complex with RORA.